MNXR199987: choline kinase

Reaction: isopentenyl phosphate + H(+) + ADP = ATP + isopentenyl alcohol
Mass and charge balanced.
Compounds:
- isopentenyl phosphate (MNXM11919; chebi:65078), C5H9O4P, charge -2, SMILES C=C(C)CCOP(=O)([O-])[O-]
- H(+) (MNXM1; mnx:PROTON), H, charge 1, SMILES [H+]
- ADP (MNXM40333; chebi:456216), C10H12N5O10P2, charge -3, SMILES NC1=NC=NC2=C1N=CN2[C@@H]1O[C@H](COP(=O)([O-])OP(=O)([O-])[O-])[C@@H](O)[C@H]1O
- ATP (MNXM3; chebi:30616), C10H12N5O13P3, charge -4, SMILES NC1=NC=NC2=C1N=CN2[C@@H]1O[C@H](COP(=O)([O-])OP(=O)([O-])OP(=O)([O-])[O-])[C@@H](O)[C@H]1O
- isopentenyl alcohol (MNXM58111; chebi:62898), C5H10O, charge 0, SMILES C=C(C)CCO
EC numbers: 2.7.1.32 (choline kinase)

The same reaction in each source database:
- MetaCyc RXN-23339: isopentenyl alcohol + ATP => 3-methylbut-3-en-1-yl phosphate + ADP + H+
